One subsystem of iEKO11_1354, a genome-scale metabolic model of Escherichia coli KO11FL: 9 reactions and 8 genes.

- 4-Hydroxyphenylacetate + H+ + Nicotinamide adenine dinucleotide - reduced + O2 → 3-4-Dihydroxyphenylacetate + H2O + Nicotinamide adenine dinucleotide in the cytosol. 4 hydroxyphenylacetate 3 monooxygenase nadh (EC 1.14.14.9), encoded by EKO11_3969 or EKO11_3968.
- 3-4-Dihydroxyphenylacetate + O2 → 2-Hydroxy-5-carboxymethylmuconate-Semialdehyde + H+ in the cytosol. 3 4 dihydroxyphenylacetate 2 3 dioxygenase (EC 1.13.11.15), encoded by EKO11_3962.
- 2-Hydroxy-5-carboxymethylmuconate-Semialdehyde + H2O + Nicotinamide adenine dinucleotide → 5-Carboxymethyl-2-hydroxymuconate + 2 H+ + Nicotinamide adenine dinucleotide - reduced in the cytosol. 4 carboxy 2 hydroxymuconate 6 semialdehyde dehydrogenase (EC 1.1.1.312, 1.2.1.60), encoded by EKO11_3961.
- 5-Carboxymethyl-2-hydroxymuconate → 5-Carboxy-2-oxohept-3-enedioate in the cytosol. 5 carboxymethyl 2 hydroxymuconate delta isomerase (EC 5.3.3.10), encoded by EKO11_3963.
- 5-Carboxy-2-oxohept-3-enedioate + H+ → 2-Hydroxyhepta-2-4-dienedioate + CO2 in the cytosol. 5 carboxy 2 oxohept 3 enedioate decarboxylation, encoded by EKO11_3960.
- 2-Hydroxyhepta-2-4-dienedioate + H2O → 4-Hydroxy-2-ketopimelate in the cytosol. 2hh24dd hydratase, encoded by EKO11_3964.
- 4-Hydroxy-2-ketopimelate → Pyruvate + Succinic semialdehyde in the cytosol. 4h2kpi Lyase (EC 4.1.2.52), encoded by EKO11_3965.
- 4-Hydroxyphenylacetate + Flavin adenine dinucleotide reduced + O2 → 3-4-Dihydroxyphenylacetate + Flavin adenine dinucleotide oxidized + H2O in the cytosol. 4 hydroxyphenylacetate 3 monooxygenase FADH2 (EC 1.14.14.9), encoded by EKO11_3968.
- Flavin adenine dinucleotide oxidized + H+ + Nicotinamide adenine dinucleotide - reduced → Flavin adenine dinucleotide reduced + Nicotinamide adenine dinucleotide in the cytosol. FAD reductase (EC 1.5.1.37, 1.5.1.36, 1.5.1.45), encoded by EKO11_3969.

Subsystem: 4 hydroxyphenylacetate catabolism